# Thymosin beta-4
KEGG compound C16066

Properties
Sequence: Ser Asp Lys Pro Asp Met Ala Glu Ile Glu Lys Phe Asp Lys Ser Lys Leu Lys Lys Thr Glu Thr Gln Glu Lys Asn Pro Leu Pro Ser Lys Glu Thr Ile Glu Gln Glu Lys Gln Ala Gly Glu Ser
Type: Peptide
Organism: Homo sapiens [UP:TYB4_HUMAN]

Classification
Compounds with biological roles > Hormones and transmitters > Peptide hormones > Thymosin beta-4

Cross-references
PubChem: 47205376
NIKKAJI: J2.797.517H
